Irf2bp1 (MGI:MGI:2442159)
Organism: Mus musculus
Type: Gene Ontology causal activity model

Annotated activities:
- Irf2bp1 acts causally upstream of or within negative regulation of transcription by RNA polymerase II [PMID 12799427]
- Irf2bp1 has transcription corepressor activity [PMID 12799427]
- Irf2bp1 has transcription factor binding [PMID 12799427]
Other statements:
- Irf2bp1 (located in nucleus) [PMID 12799427]